# D-Gulosamine
KEGG compound C21048
Also called: 2-Amino-2-deoxy-D-gulopyranose

Properties:
Formula: C6H13NO5
Exact mass: 179.0794
Mol weight: 179.17

Cross-references:
PubChem: 254816273
